Chorismate biosynthesis in Escherichia coli (strain K12 / MC4100 / BW2952)

Class: Metabolic intermediate biosynthesis

Sub-pathway: chorismate from D-erythrose 4-phosphate and phosphoenolpyruvate
Step 2 of 7: 3-dehydroquinate synthase, gene aroB (BWG_3080), UniProt C4ZUP4, EC 4.2.3.4
  7-phospho-2-dehydro-3-deoxy-D-arabino-heptonate = 3-dehydroquinate + phosphate [RHEA:21968]
  Cofactors: Co(2+), Zn(2+), NAD(+)
  Location: Cytoplasm
  Function: Catalyzes the conversion of 3-deoxy-D-arabino-heptulosonate 7-phosphate (DAHP) to dehydroquinate (DHQ).
  Evidence for the pathway: by sequence model
Step 3 of 7: 3-dehydroquinate dehydratase, gene aroD (BWG_1507), UniProt C4ZYF5, EC 4.2.1.10
  3-dehydroquinate = 3-dehydroshikimate + H2O [RHEA:21096]
  Evidence for the pathway: by sequence model
Step 4 of 7: Shikimate dehydrogenase (NADP(+)), gene aroE (BWG_2972), UniProt C4ZUD6, EC 1.1.1.25
  shikimate + NADP(+) = 3-dehydroshikimate + NADPH + H(+) [RHEA:17737]
  Evidence for the pathway: by sequence model
Step 4 of 7: Quinate/shikimate dehydrogenase, gene ydiB (BWG_1506), UniProt C4ZYF4, EC 1.1.1.282
  L-quinate + NAD(+) = 3-dehydroquinate + NADH + H(+) [RHEA:22364]
  L-quinate + NADP(+) = 3-dehydroquinate + NADPH + H(+) [RHEA:18425]
  shikimate + NADP(+) = 3-dehydroshikimate + NADPH + H(+) [RHEA:17737]
  shikimate + NAD(+) = 3-dehydroshikimate + NADH + H(+) [RHEA:17741]
  Function: The actual biological function of YdiB remains unclear, nor is it known whether 3-dehydroshikimate or quinate represents the natural substrate. Catalyzes the reversible NAD-dependent reduction of both 3-dehydroshikimate (DHSA) and 3-dehydroquinate to yield shikimate (SA) and quinate, respectively. It can use both NAD or NADP for catalysis, however it has higher catalytic efficiency with NAD.
  Evidence for the pathway: by sequence model
Step 5 of 7: Shikimate kinase 2, gene aroL (BWG_0272), UniProt C4ZTE7, EC 2.7.1.71
  shikimate + ATP = 3-phosphoshikimate + ADP + H(+) [RHEA:13121]
  Cofactors: Mg(2+)
  Location: Cytoplasm
  Function: Catalyzes the specific phosphorylation of the 3-hydroxyl group of shikimic acid using ATP as a cosubstrate.
  Evidence for the pathway: by sequence model
Step 6 of 7: 3-phosphoshikimate 1-carboxyvinyltransferase, gene aroA (BWG_0760), UniProt C4ZQ34, EC 2.5.1.19
  3-phosphoshikimate + phosphoenolpyruvate => 5-O-(1-carboxyvinyl)-3-phosphoshikimate + phosphate [RHEA:21256]
  Location: Cytoplasm
  Function: Catalyzes the transfer of the enolpyruvyl moiety of phosphoenolpyruvate (PEP) to the 5-hydroxyl of shikimate-3-phosphate (S3P) to produce enolpyruvyl shikimate-3-phosphate and inorganic phosphate.
  Evidence for the pathway: by sequence model
Step 7 of 7: Chorismate synthase, gene aroC (BWG_2103), UniProt C4ZVM2, EC 4.2.3.5
  5-O-(1-carboxyvinyl)-3-phosphoshikimate = chorismate + phosphate [RHEA:21020]
  Cofactors: FMNH2
  Evidence for the pathway: by sequence model
